Organism: Pseudomonas syringae pv. syringae (strain B728a)

Member: Glucans biosynthesis protein D, gene opgD (Psyr_5085), UniProt Q4ZL60
  Location: Periplasm
  Function: Probably involved in the control of the structural glucose backbone of osmoregulated periplasmic glucans (OPGs).
  Evidence for the pathway: by sequence model
Member: Glucans biosynthesis glucosyltransferase H, gene opgH (Psyr_0378), UniProt Q4ZZH4, EC 2.4.1.-
  Location: Cell inner membrane; Multi-pass membrane protein
  Function: Involved in the biosynthesis of osmoregulated periplasmic glucans (OPGs).
  Evidence for the pathway: by sequence model

Pathway: osmoregulated periplasmic glucan (OPG) biosynthesis (glycan metabolism) in Pseudomonas syringae pv. syringae (strain B728a).
